MNXR205334: reaction in the MetaNetX namespace

Reaction: 19-Hydroxyandrostenedione + H2O = androst-4-ene-3,17-dione + O2
Not balanced or not checked.
Compounds:
- 19-Hydroxyandrostenedione (MNXM1560479; vmhM:M00431), C19H26O3, charge 0, SMILES C[C@]12CC[C@H]3[C@@H](CCC4CC(=O)C=C[C@@]43CO)[C@@H]1CCC2=O
- H2O (WATER; mnx:WATER), H2O, charge 0, SMILES [H]O[H]
- androst-4-ene-3,17-dione (MNXM730402; chebi:16422), C19H26O2, charge 0, SMILES C[C@]12CCC(=O)C=C1CC[C@@H]1[C@@H]2CC[C@]2(C)C(=O)CC[C@@H]12
- O2 (MNXM735438; chebi:15379), O2, charge 0, SMILES O=O

The same reaction in each source database:
- VMH HMR_2032: O2 + 2 h + androst-4-ene-3,17-dione => Water + 19-Hydroxyandrostenedione
